Biosynthesis of MA026 in Pseudomonas sp. RtIB026

Organism: Pseudomonas sp. RtIB026 (NCBI taxon 2749999)
Biosynthetic class: NRPS, Type I
Locus: AP023348.1, positions 3642436-3761997
Annotation: completeness unknown, quality questionable.

Compounds
MA026: SMILES CCCCCCCC(O)CC(=O)N[C@@H](CC(C)C)C(=O)N[C@@H](CCC(=O)O)C(=O)N[C@@H](CCC(N)=O)C(=O)N[C@H](C(=O)N[C@@H](CC(C)C)C(=O)N[C@@H](CCC(N)=O)C(=O)NC1COC(=O)C(C(C)CC)NC(=O)C(CCC(N)=O)NC(=O)C(CC(C)C)NC(=O)C(CCC(N)=O)NC(=O)C(CC(C)C)NC(=O)C(CC(C)C)NC(=O)C(C(C)C)NC1=O)C(C)C; database ids npatlas:NPA033064

Genes, in cluster order
macB2 (PRtIB026_33920, BCJ07527.1; 667 aa, - strand): macrolide export ATP-binding/permease protein MacB 2. predicted role: transport
syfC (PRtIB026_33930, BCJ07528.1; 384 aa, - strand): hemolysin secretion protein D. predicted role: transport
PRtIB026_33940 (BCJ07529.1; 3439 aa, - strand): hypothetical protein. predicted role: biosynthetic; domain order AMP-binding - PCP - Condensation_LCL - AMP-binding - PCP - Condensation_Dual - AMP-binding - PCP - Thioesterase - Thioesterase
PRtIB026_33950 (BCJ07530.1; 357 aa, - strand): hypothetical protein. predicted role: biosynthetic, additional; domain order PCP - Condensation_LCL
PRtIB026_33960 (BCJ07531.1; 1097 aa, - strand): hypothetical protein. predicted role: biosynthetic; domain order Condensation_Dual - AMP-binding
PRtIB026_33970 (BCJ07532.1; 5885 aa, - strand): hypothetical protein. predicted role: biosynthetic; domain order AMP-binding - PCP - Condensation_Dual - AMP-binding - PCP - Condensation_Dual - AMP-binding - PCP - Condensation_Dual - AMP-binding - PCP - Condensation_Dual - AMP-binding - PCP - Condensation_Dual - AMP-binding - PCP
PRtIB026_33980 (BCJ07533.1; 2583 aa, - strand): hypothetical protein. predicted role: biosynthetic; domain order Condensation_Dual - AMP-binding - PCP - Condensation_Dual - AMP-binding - PCP - Condensation_Dual
PRtIB026_33990 (BCJ07534.1; 370 aa, + strand): hypothetical protein. predicted role: other
PRtIB026_34000 (BCJ07535.1; 687 aa, - strand): hybrid sensor histidine kinase/response regulator. predicted role: regulatory
cdd (PRtIB026_34010, BCJ07536.1; 149 aa, - strand): tRNA-specific adenosine deaminase. predicted role: biosynthetic, additional
PRtIB026_34020 (BCJ07537.1; 221 aa, + strand): thiazole biosynthesis protein ThiJ
PRtIB026_34030 (BCJ07538.1; 358 aa, - strand): 4-hydroxyphenylpyruvate dioxygenase
PRtIB026_34040 (BCJ07539.1; 531 aa, + strand): cyclic diguanylate phosphodiesterase
PRtIB026_34050 (BCJ07540.1; 221 aa, + strand): hypothetical protein
PRtIB026_34060 (BCJ07541.1; 523 aa, - strand): hypothetical protein. predicted role: other
PRtIB026_34070 (BCJ07542.1; 193 aa, + strand): lysine transporter LysE. predicted role: transport
PRtIB026_34080 (BCJ07543.1; 258 aa, - strand): AraC family transcriptional regulator. predicted role: regulatory
PRtIB026_34090 (BCJ07544.1; 180 aa, - strand): transcriptional regulator. predicted role: other
PRtIB026_34100 (BCJ07545.1; 260 aa, + strand): class II aldolase
PRtIB026_34110 (BCJ07546.1; 296 aa, + strand): dihydrodipicolinate synthase family protein
PRtIB026_34120 (BCJ07547.1; 379 aa, - strand): glycerate kinase
PRtIB026_34130 (BCJ07548.1; 367 aa, - strand): carbohydrate diacid regulator
PRtIB026_34140 (BCJ07549.1; 443 aa, + strand): MFS transporter. predicted role: transport
PRtIB026_34150 (BCJ07550.1; 369 aa, - strand): hypothetical protein
PRtIB026_34160 (BCJ07551.1; 438 aa, - strand): amino acid permease. predicted role: biosynthetic, additional
PRtIB026_34170 (BCJ07552.1; 144 aa, + strand): hypothetical protein
PRtIB026_34180 (BCJ07553.1; 265 aa, + strand): helix-turn-helix transcriptional regulator
Ada (PRtIB026_34190, BCJ07554.1; 488 aa, - strand): DNA methylase. predicted role: regulatory
PRtIB026_34200 (BCJ07555.1; 348 aa, - strand): hypothetical protein
PRtIB026_34210 (BCJ07556.1; 213 aa, - strand): chitin-binding protein
PRtIB026_34220 (BCJ07557.1; 563 aa, - strand): hypothetical protein
PRtIB026_34230 (BCJ07558.1; 255 aa, - strand): ribonuclease T(2)
PRtIB026_34240 (BCJ07559.1; 60 aa, + strand): DUF2986 domain-containing protein
PRtIB026_34250 (BCJ07560.1; 154 aa, + strand): hypothetical protein
PRtIB026_34260 (BCJ07561.1; 273 aa, - strand): structural protein MipA
PRtIB026_34270 (BCJ07562.1; 98 aa, - strand): hypothetical protein
PRtIB026_34280 (BCJ07563.1; 444 aa, - strand): MFS transporter. predicted role: transport
PRtIB026_34290 (BCJ07564.1; 513 aa, - strand): AMP-dependent synthetase. predicted role: biosynthetic, additional; domain order AMP-binding
PRtIB026_34300 (BCJ07565.1; 392 aa, - strand): acetyl-CoA acetyltransferase. predicted role: biosynthetic, additional; domains ketoacyl-synt
PRtIB026_34310 (BCJ07566.1; 190 aa, + strand): LuxR family transcriptional regulator
PRtIB026_34320 (BCJ07567.1; 214 aa, - strand): hypothetical protein
PRtIB026_34330 (BCJ07568.1; 293 aa, + strand): transcriptional regulator. predicted role: regulatory
PRtIB026_34340 (BCJ07569.1; 242 aa, - strand): hypothetical protein
PRtIB026_34350 (BCJ07570.1; 481 aa, - strand): hypothetical protein
PRtIB026_34360 (BCJ07571.1; 156 aa, - strand): hypothetical protein
PRtIB026_34370 (BCJ07572.1; 744 aa, - strand): hypothetical protein
PRtIB026_34380 (BCJ07573.1; 448 aa, - strand): hypothetical protein
PRtIB026_34390 (BCJ07574.1; 170 aa, - strand): hypothetical protein. predicted role: biosynthetic, additional
PRtIB026_34400 (BCJ07575.1; 389 aa, - strand): acyl-CoA dehydrogenase. predicted role: biosynthetic, additional
pad (PRtIB026_34410, BCJ07576.1; 495 aa, + strand): NAD-dependent phenylacetaldehyde dehydrogenase. predicted role: biosynthetic, additional; domains Aldedh
PRtIB026_34420 (BCJ07577.1; 219 aa, + strand): helix-turn-helix transcriptional regulator. predicted role: regulatory
PRtIB026_34430 (BCJ07578.1; 272 aa, + strand): molybdenum cofactor biosynthesis protein F
PRtIB026_34440 (BCJ07579.1; 263 aa, + strand): 3-oxoacyl-ACP reductase. predicted role: biosynthetic, additional; domain order PKS_KR
PRtIB026_34450 (BCJ07580.1; 255 aa, + strand): 3-ketoacyl-ACP reductase. predicted role: biosynthetic, additional; domain order PKS_KR
PRtIB026_34460 (BCJ07581.1; 437 aa, + strand): hypothetical protein
PRtIB026_34470 (BCJ07582.1; 292 aa, - strand): hypothetical protein
PRtIB026_34480 (BCJ07583.1; 296 aa, + strand): transporter
PRtIB026_34490 (BCJ07584.1; 363 aa, + strand): hypothetical protein
PRtIB026_34500 (BCJ07585.1; 62 aa, - strand): hypothetical protein
PRtIB026_34510 (BCJ07586.1; 106 aa, - strand): UPF0145 protein
PRtIB026_34520 (BCJ07587.1; 475 aa, + strand): MFS transporter. predicted role: transport
PRtIB026_34530 (BCJ07588.1; 242 aa, + strand): hypothetical protein. predicted role: biosynthetic, additional
PRtIB026_34540 (BCJ07589.1; 233 aa, - strand): hypothetical protein. predicted role: biosynthetic, additional
PRtIB026_34550 (BCJ07590.1; 71 aa, - strand): hypothetical protein
PRtIB026_34560 (BCJ07591.1; 219 aa, - strand): hypothetical protein
toxC (PRtIB026_34570, BCJ07592.1; 563 aa, - strand): hypothetical protein. predicted role: other
ribA_2 (PRtIB026_34580, BCJ07593.1; 198 aa, - strand): GTP cyclohydrolase-2
PRtIB026_34590 (BCJ07594.1; 336 aa, - strand): hypothetical protein. predicted role: other
PRtIB026_34600 (BCJ07595.1; 136 aa, - strand): hypothetical protein
PRtIB026_34610 (BCJ07596.1; 161 aa, - strand): hypothetical protein
PRtIB026_34620 (BCJ07597.1; 347 aa, - strand): O-methyltransferase. predicted role: biosynthetic, additional
PRtIB026_34630 (BCJ07598.1; 214 aa, + strand): transcriptional regulator
PRtIB026_34640 (BCJ07599.1; 1065 aa, - strand): hypothetical protein. predicted role: biosynthetic; domain order NRPS-COM_Nterm - Condensation_Dual - AMP-binding - PCP
PRtIB026_34650 (BCJ07600.1; 701 aa, - strand): hypothetical protein. predicted role: biosynthetic, additional; domain order AMP-binding - PCP
PRtIB026_34660 (BCJ07601.1; 371 aa, - strand): hypothetical protein. predicted role: biosynthetic, additional; domain order Condensation_Starter
syrR (PRtIB026_34670, BCJ07602.1; 250 aa, + strand): helix-turn-helix transcriptional regulator
PRtIB026_34680 (BCJ07603.1; 461 aa, + strand): adeC/adeK/oprM family multidrug efflux complex outer membrane factor. predicted role: transport

Assembly line
Modules named Unk have no recorded position, so they may be out of order or listed twice.
Module Unk01 on PRtIB026_34650 (NRPS type1): adenylation selecting leucine [Structure-based inference [PMID 33533101]]
Module Unk02 on PRtIB026_34640 (NRPS type1): adenylation selecting glutamic acid [Structure-based inference [PMID 33533101]]
Module Unk03 on PRtIB026_33980 (NRPS type1): adenylation selecting glutamine [Structure-based inference [PMID 33533101]]
Module Unk04 on PRtIB026_33980 (NRPS type1): adenylation selecting valine [Structure-based inference [PMID 33533101]]
Module Unk05 on PRtIB026_33970 (NRPS type1): adenylation selecting leucine [Structure-based inference [PMID 33533101]]
Module Unk06 on PRtIB026_33970 (NRPS type1): adenylation selecting glutamine [Structure-based inference [PMID 33533101]]
Module Unk07 on PRtIB026_33970 (NRPS type1): adenylation selecting serine [Structure-based inference [PMID 33533101]]
Module Unk08 on PRtIB026_33970 (NRPS type1): adenylation selecting valine [Structure-based inference [PMID 33533101]]
Module Unk09 on PRtIB026_33970 (NRPS type1): adenylation selecting leucine [Structure-based inference [PMID 33533101]]
Module Unk10 on PRtIB026_33970 (NRPS type1): adenylation selecting glutamine [Structure-based inference [PMID 33533101]]
Module Unk11 on PRtIB026_33960 (NRPS type1): adenylation selecting leucine [Structure-based inference [PMID 33533101]]
Module Unk12 on PRtIB026_33940 (NRPS type1): adenylation selecting leucine [Structure-based inference [PMID 33533101]]
Module Unk13 on PRtIB026_33940 (NRPS type1): adenylation selecting glutamine [Structure-based inference [PMID 33533101]]
Module Unk14 on PRtIB026_33940 (NRPS type1): adenylation selecting isoleucine [Structure-based inference [PMID 33533101]]

References: PMID 33533101